SEMG2 (semenogelin II)
Signalling relations curated in SPIKE. Organism: Homo sapiens.

- Interacts with: SEMG1 (IP) [PMID 16713569]